GMP biosynthesis in Synechococcus sp. (strain CC9902)

Class: Purine metabolism

Sub-pathway: GMP from XMP (L-Gln route)
Step 1 of 1: GMP synthase [glutamine-hydrolyzing], gene guaA (Syncc9902_0042), UniProt Q3B0W1, EC 6.3.5.2
  XMP + L-glutamine + ATP + H2O = GMP + L-glutamate + AMP + diphosphate + 2 H(+) [RHEA:11680]
  Function: Catalyzes the synthesis of GMP from XMP.
  Evidence for the pathway: by sequence model
